MNXR151728: Precorrin-6A reductase

Reaction: Precorrin 6A (MNXM1368322) + NADPH (MNXM738702) = NADP(+) (MNXM5) + precorrin-6B (MNXM729283)
Not balanced or not checked.
EC numbers: 1.3.1.54 (precorrin-6A reductase)

The same reaction in each source database:
- BiGG PC6AR (Precorrin-6A reductase): Nicotinamide adenine dinucleotide phosphate + Precorrin 6B = H+ + Nicotinamide adenine dinucleotide phosphate - reduced + Precorrin 6A
- BiGG PC6AR_1 (Precorrin-6A reductase): 2 H+ + Nicotinamide adenine dinucleotide phosphate - reduced + Precorrin 6A = Nicotinamide adenine dinucleotide phosphate + Precorrin 6B
